UAP1L1 (Homo sapiens): relations recorded in Recon X
The pairs below are inferred automatically from reactions and complexes. Any citations are for those, not for the pair itself.

UAP1L1 catalyses a step that follows the step catalysed by ACOT8 [PMID 179827, 9305892, 9603950]; CMPK1 [PMID 9603950, 10462544, 11912132]; NME1 [PMID 9603950]; NME2 [PMID 9603950]; NME3 [PMID 9603950]; NME6 [PMID 9603950]; PGM3 [PMID 9603950, 11004509]; SI [PMID 9603950, 11945275]; UGP2 [PMID 9119383, 9603950].
UAP1L1 catalyses a step that precedes the step catalysed by DPAGT1 [PMID 9603950]; DPM2 [PMID 7680492, 8193350, 8407896, 8806613, 9325057, 9463366 and 6 more]; GALE [PMID 9603950]; GNE [PMID 9603950, 10330343, 10431835]; HAS2 [PMID 8651928, 8798477, 8798544, 9083017, 9603950, 12512858]; HAS3 [PMID 8651928, 8798477, 8798544, 9083017, 9603950, 12512858]; PIGA [PMID 7680492, 8193350, 8407896, 8806613, 9325057, 9463366 and 6 more]; PIGC [PMID 7680492, 8193350, 8407896, 8806613, 9325057, 9463366 and 6 more]; PIGH [PMID 7680492, 8193350, 8407896, 8806613, 9325057, 9463366 and 6 more]; PIGP [PMID 7680492, 8193350, 8407896, 8806613, 9325057, 9463366 and 6 more]; PIGQ [PMID 7680492, 8193350, 8407896, 8806613, 9325057, 9463366 and 6 more]; SLC35D2 [PMID 9603950, 15082721, 15607426].
UAP1L1 controls consumption of 2-acetamido-2-deoxy-D-glucopyranose 1-phosphate [PMID 9603950]; UTP(4-) [PMID 9603950].
UAP1L1 controls production of UDP-N-acetyl-alpha-D-glucosamine(2-) [PMID 9603950].